# cytokine type 2
Organism: Homo sapiens
Source: ICELLNET, functional category of intercellular communication
Parent category: receptor

Members (11):
IFNAR1, IFNAR2, IFNGR1, IFNGR2, IFNLR1, IL10RA, IL10RB, IL20RA, IL20RB, IL22RA1, IL22RA2